Sodium Azide
Rattus norvegicus, Comparative Toxicogenomics Database, MeSH D019810

Sodium Azide results in increased activity of protein:
- Ache, Mpo (PMID 36249784)
- Casp3 (PMID 15004018)

Sodium Azide results in increased expression of protein:
- App, Il1b, Tnf (PMID 36249784)

Sodium Azide results in decreased expression of protein:
- Ppp1ca, Ppp1cc (PMID 15113600)

Sodium Azide affects the localization of protein:
- Bax (PMID 15004018)

Sodium Azide affects the expression of protein:
- Hif1a (PMID 16034640)

Sodium Azide results in decreased activity of protein:
- Tpo (PMID 26884060)

Interactions in context:
- [bergenin co-treated with bisphenol A diglycidyl ether] inhibits the reaction [Sodium Azide results in increased activity of ACHE protein] (PMID 36249784)
- [bergenin co-treated with Sodium Azide] results in increased activity of ACHE protein (PMID 36249784)
- [Donepezil co-treated with Sodium Azide] results in increased activity of ACHE protein (PMID 36249784)
- bergenin affects the reaction [Sodium Azide results in increased expression of APP protein] (PMID 36249784)
- bisphenol A diglycidyl ether affects the reaction [bergenin affects the reaction [Sodium Azide results in increased expression of APP protein]] (PMID 36249784)
- Sodium Azide inhibits the reaction [ATP8B1 protein results in increased transport of Phosphatidylserines] (PMID 11584374)
- Minocycline inhibits the reaction [Sodium Azide affects the localization of BAX protein] (PMID 15004018)
- Sodium Azide inhibits the reaction [Minocycline results in increased expression of BCL2 protein] (PMID 15004018)
- Minocycline inhibits the reaction [Sodium Azide results in increased activity of CASP3 protein] (PMID 15004018)
- Sodium Azide inhibits the reaction [Adenosine Triphosphate results in increased expression of EGR1 mRNA] (PMID 10723097)
- Sodium Azide inhibits the reaction [Adenosine Triphosphate results in increased expression of FOS mRNA] (PMID 10723097)
- [bergenin co-treated with bisphenol A diglycidyl ether] inhibits the reaction [Sodium Azide results in increased expression of IL1B protein] (PMID 36249784)
- [Sodium Azide co-treated with bergenin] results in increased expression of IL1B protein (PMID 36249784)
- [Sodium Azide co-treated with Donepezil] results in increased expression of IL1B protein (PMID 36249784)
- [bergenin co-treated with bisphenol A diglycidyl ether] inhibits the reaction [Sodium Azide results in increased activity of MPO protein] (PMID 36249784)
- [Sodium Azide co-treated with bergenin] results in increased activity of MPO protein (PMID 36249784)
- [Sodium Azide co-treated with Donepezil] results in increased activity of MPO protein (PMID 36249784)
- [bergenin co-treated with bisphenol A diglycidyl ether] inhibits the reaction [Sodium Azide results in increased expression of TNF protein] (PMID 36249784)
- [Sodium Azide co-treated with bergenin] results in increased expression of TNF protein (PMID 36249784)
- [Sodium Azide co-treated with Donepezil] results in increased expression of TNF protein (PMID 36249784)
- Sodium Azide promotes the reaction [Asbestos, Crocidolite results in increased secretion of TNF protein] (PMID 7539275)

Effects on cell and tissue processes:
- bergenin inhibits the reaction [Sodium Azide affects cognition] (PMID 36249784)
- bisphenol A diglycidyl ether inhibits the reaction [bergenin inhibits the reaction [Sodium Azide affects cognition]] (PMID 36249784)
- Donepezil inhibits the reaction [Sodium Azide affects cognition] (PMID 36249784)
- Sodium Azide affects cognition (PMID 36249784)
- [bergenin co-treated with bisphenol A diglycidyl ether] inhibits the reaction [[Sodium Azide results in increased detection of oxidative stress] which results in increased abundance of Thiobarbituric Acid Reactive Substances], in Brain (PMID 36249784)
- [Sodium Azide co-treated with bergenin] results in increased detection of oxidative stress, in Brain (PMID 36249784)
- [[Sodium Azide co-treated with bergenin] results in increased detection of oxidative stress] which results in increased abundance of Thiobarbituric Acid Reactive Substances, in Brain (PMID 36249784)
- [Sodium Azide co-treated with Donepezil] results in increased detection of oxidative stress, in Brain (PMID 36249784)
- [[Sodium Azide co-treated with Donepezil] results in increased detection of oxidative stress] which results in increased abundance of Thiobarbituric Acid Reactive Substances, in Brain (PMID 36249784)
- Sodium Azide results in increased detection of oxidative stress, in Brain (PMID 36249784)
- [Sodium Azide results in increased detection of oxidative stress] which results in increased abundance of Thiobarbituric Acid Reactive Substances, in Brain (PMID 36249784)
- [bergenin co-treated with bisphenol A diglycidyl ether] inhibits the reaction [[Sodium Azide affects glutathione metabolic process] which results in decreased abundance of Glutathione], in Brain (PMID 36249784)
- Sodium Azide affects glutathione metabolic process, in Brain (PMID 36249784)
- [Sodium Azide affects glutathione metabolic process] which results in decreased abundance of Glutathione, in Brain (PMID 36249784)
- [Sodium Azide co-treated with bergenin] affects glutathione metabolic process, in Brain (PMID 36249784)
- [[Sodium Azide co-treated with bergenin] affects glutathione metabolic process] which results in decreased abundance of Glutathione, in Brain (PMID 36249784)
- [Sodium Azide co-treated with Donepezil] affects glutathione metabolic process, in Brain (PMID 36249784)
- [[Sodium Azide co-treated with Donepezil] affects glutathione metabolic process] which results in decreased abundance of Glutathione, in Brain (PMID 36249784)
- bergenin inhibits the reaction [Sodium Azide results in increased leukocyte migration involved in inflammatory response], in Brain (PMID 36249784)
- bisphenol A diglycidyl ether inhibits the reaction [bergenin inhibits the reaction [Sodium Azide results in increased leukocyte migration involved in inflammatory response]], in Brain (PMID 36249784)
- Sodium Azide results in increased leukocyte migration involved in inflammatory response, in Brain (PMID 36249784)
- [Ethanol co-treated with Sodium Azide] results in decreased locomotion involved in locomotory behavior, in Ventral Tegmental Area (PMID 23643753)
